FBP1 (fructose-bisphosphatase 1)
Homo sapiens, PhosphoSitePlus regulatory sites

Protein type: Carbohydrate Metabolism - fructose and mannose; Carbohydrate Metabolism - glycolysis and gluconeogenesis; Carbohydrate Metabolism - pentose phosphate pathway; EC 3.1.3.11; Mitochondrial; Phosphatase (non-protein)
UniProt: P09467

Modified sites with a known effect (6):
- S63 phosphorylation: HLYGIAGsTNVTGDQ | domain FBPase | function: enzymatic activity, inhibited | PMID 27153534
- S88 phosphorylation: LVMNMLKsSFATCVL | domain FBPase | function: enzymatic activity, inhibited | PMID 27153534
- K110 acetylation: AIIVEPEkRGKYVVC | domain FBPase | function: molecular association, regulation | process: carcinogenesis, inhibited; transcription, inhibited | protein binding: BRD4 (induced) | PMID 32195024
- K113 acetylation: VEPEKRGkYVVCFDP | domain FBPase | function: molecular association, regulation | process: carcinogenesis, inhibited; transcription, inhibited | protein binding: BRD4 (induced) | PMID 32195024
- S144 phosphorylation: FGIYRKKsTDEPSEK | domain FBPase | function: molecular association, regulation | process: carcinogenesis, induced; cell motility, induced; cell growth, induced; transcription, induced; signaling pathway regulation | protein binding: CHIP (disrupted); NFkB-p65 (disrupted) | note: induces NFKB binding to DNA, regulates NFKB pathway | PMID 32754266
- S170 phosphorylation: AGYALYGsATMLVLA | function: molecular association, regulation; intracellular localization | process: carcinogenesis, inhibited; cell growth, inhibited; apoptosis, induced; transcription, inhibited; transcription, altered | protein binding: H3 (induced); PPAR-alpha (induced); KPNA4 (induced); FBPase (disrupted) | PMID 36266488; 37970353
